MNXR115066: glycerophospholipid arachidonoyl-transferase (CoA-independent)

Reaction: a 1-alkyl-2-lyso-sn-glycero-3-phosphocholine (MNXM727574) + a 1-O-alkyl-2-(5Z,8Z,11Z,14Z)-eicosatetraenoyl-sn-glycero-3-phosphoethanolamine (MNXM729319) = a 1-alkyl-2-lyso-sn-glycero-3-phosphoethanolamine (MNXM734124) + a 1-alkyl-2-(5Z,8Z,11Z,14Z)-eicosatetraenoyl-sn-glycero-3-phosphocholine (MNXM734206)
Not balanced or not checked.
Compounds:
- a 1-alkyl-2-lyso-sn-glycero-3-phosphocholine (MNXM727574; metacycM:1-Alkyl-sn-glycero-3-phosphocholines), C9H21NO6P*, charge 0, SMILES [*]COC[C@@H](O)COP(=O)([O-])OCC[N+](C)(C)C
- a 1-O-alkyl-2-(5Z,8Z,11Z,14Z)-eicosatetraenoyl-sn-glycero-3-phosphoethanolamine (MNXM729319; chebi:76251), C25H43NO7P*, charge 0, SMILES [*]OC[C@H](COP(=O)([O-])OCC[NH3+])OC(=O)CCC/C=C\C/C=C\C/C=C\C/C=C\CCCCC
- a 1-alkyl-2-lyso-sn-glycero-3-phosphoethanolamine (MNXM734124; metacycM:ALKYL-SN-GLYCERO-PHOSPHOETHANOLAMINE), C6H15NO6P*, charge 0, SMILES [*]COC[C@@H](O)COP(=O)([O-])OCC[NH3+]
- a 1-alkyl-2-(5Z,8Z,11Z,14Z)-eicosatetraenoyl-sn-glycero-3-phosphocholine (MNXM734206; chebi:28894), C28H49NO7P*, charge 0, SMILES [*]OC[C@H](COP(=O)([O-])OCC[N+](C)(C)C)OC(=O)CCC/C=C\C/C=C\C/C=C\C/C=C\CCCCC
EC numbers: 2.3.1.147 (glycerophospholipid arachidonoyl-transferase (CoA-independent))

The same reaction in each source database:
- MetaCyc 2.3.1.147-RXN: a 1-alkyl-2-lyso-sn-glycero-3-phosphoethanolamine + 1-alkyl-2-arachidonyl-sn-glycero-3-phosphocholine => a 1-alkyl-2-lyso-sn-glycero-3-phosphocholine + 1-alkyl-2-arachidonyl-sn-glycero-3-phosphoethanolamine
